Production of EPA and DHA in the seeds of C
Tailoring seed oil composition in the real world: optimising omega-3 long chain polyunsaturated fatty acid accumulation in transgenic Camelina sativa. Sarah Usher, et al. Sci Rep. 2017;7:6570. PMC5529437, F1

Production of EPA and DHA in the seeds of C. sativa. (a) The conventional Δ6 biosynthetic pathway for the production of omega-3 LC-PUFAs EPA and DHA, with the various desaturase and elongase enzyme activities shown in different colours [also used in (b)]. (b) Simplified maps of vectors EPA _B4_1 and DHA_33_13 used for transformation of C. sativa. Abbreviations: Cnl, conlinin 1 promoter for the gene encoding the flax 2S storage protein conlinin; USP, promoter region of the unknown seed protein of Vicia faba; SBP, sucrose binding protein 1800 promoter; NP, napin; Ot∆6, ∆6-desaturase from O. tauri; Tc∆5, a Δ5-desaturase from Thraustochytrium sp.; Piw3, ω3-desaturase from Phytophthora infestans; Ps∆12, a Δ12-desaturase from Phytophthora sojae; EhΔ4, ∆4-desaturase from E. huxleyi; PSE1, a Δ6-elongase from P. patens; OtElo5, Δ5-elongase from O. tauri; OCS, 35S, E9 and CatpA represent terminators.
